Type: peptide

Targets:
1. PAC1 receptor [ADCYAP1R1] (agonist; pEC50 7.1; human; PMID 16930633)
2. VPAC1 receptor [VIPR1] (agonist; pEC50 5.5; human; PMID 16930633)
3. VPAC1 receptor [VIPR1] (agonist; pEC50 8.1; human; PMID 16930633)
4. VPAC1 receptor [VIPR1] (agonist, partial agonist; pIC50 6.7; human; PMID 11068102)
5. VPAC2 receptor [VIPR2] (agonist, partial agonist; pEC50 8.3; human; PMID 16930633)
6. VPAC2 receptor [VIPR2] (agonist, partial agonist; pEC50 8.4; human; PMID 16930633)
7. VPAC2 receptor [VIPR2] (agonist, partial agonist; pIC50 7.6; human; PMID 16930633)
8. VPAC2 receptor [VIPR2] (antagonist; pIC50 8.7; human; PMID 11068102)

Ligand: PG 99-465